t(4;14) translocations of FGFR3

Organism: Homo sapiens
Source: Reactome R-HSA-2033515

Translocations which put the FGFR3 gene under the control of the strong IGH promoter have been identified in 15% of multiple myelomas (Avet-Loiseau, 1998; Chesi, 1997; Chesi, 2001). This translocation, which occurs 70kb upstream of the FGFR3 gene, also involves the nearby multiple myeloma SET-domain containing (MMSET) gene (Lauring, 2008), and although the contribution of each of these genes to the development of cancer has not been fully elucidated, several studies have shown that t(4:14) myeloma cell lines are sensitive to FGFR3 inhibitors (Trudel, 2006; Qing, 2009). In ~5% of cases, the translocation is accompanied by activating mutations of FGFR3 (Onwuazor, 2003; Ronchetti, 2001). The t(4;14) translocation results in overexpression of FGFR3 and subsequent ligand independent or anomalous ligand-dependent signaling (Otsuki, 1999).
References, PMID: 11157491, 19381019, 10568829, 17942756, 16467200, 12835230, 9865713, 11429702, 9207791

Part of: FGFR3 mutant receptor activation

Steps (the source gives no order; links and order are inferred where one step's product is used by another):

Step 1: Dimerization of FGFR3 t(4;14) translocation mutants
2 FGFR3 (4;14) translocation mutants => FGFR3 (4;14) translocation mutant dimers
Takes place in: plasma membrane
~15% of multiple myelomas contain translocations that put the FGFR3 gene under the control of the strong IGH locus (Chesi, 1997; Avet-Loiseau, 1998). This translocation results in the overexpresssion of FGFR3 (Chesi, 1997), which leads to aberrant signaling in either a ligand-dependent (Otsuki, 1999; Qing, 2009) or independent fashion (Chesi, 2001). Overexpression of WT FGFR3 results in a low level of FGF-independent MAPK activation, suggesting that overexpression can lead to ligand-independent dimerization; however this response is more pronounced after ligand-stimulation (Chesi, 2001; Qing, 2009). ~5% of multiple myelomas with FGFR3 translocations also contain coding sequence activating mutations (Chesi, 1997; Avet-Loiseau, 1998). These mutations (R248C, Y373C, K650E and K650M) mimic activating mutations seen in bone development disoders, are believed to arise later in tumor progression than the translocation event and contribute to ligand-independent signaling (Chesi, 1997; Chesi, 2001; Li, 2001; Ronchetti, 2001).
Where:
  FGFR3 (4;14) translocation mutants = any of FGFR3 R248C, FGFR3 Y373C, FGFR3 G380R, FGFR3 G382D, FGFR3 K650E, FGFR3 805fs*141, FGFR3
  FGFR3 805fs*141: with Replacement of residues 806 to 806 by TRATGPQQCEGSLAAHPAAGAQPLPGMRLSADGETATQSFGLCVCVCVCVCVCTSACACVRAHLASRCRGTLGVPAAVQRSPDWCCSTEGPLGWGDPVQNVSGPTRWDPRGAGSWARHGSGLCLCTTGHHRVGLGPSHTQS
  FGFR3 (4;14) translocation mutant dimers = any of FGFR3 R248C mutant dimer, FGFR3 Y373C mutant dimer, FGFR3 G380R mutant dimer, FGFR3 G382D mutant dimer, FGFR3 K650E mutant dimer, FGFR3 795fs*139STOP mutant dimer, Overexpressed FGFR3 mutant dimer
  FGFR3 R248C mutant dimer = complex of 2 FGFR3 R248C
  FGFR3 Y373C mutant dimer = complex of 2 FGFR3 Y373C
  FGFR3 G380R mutant dimer = complex of 2 FGFR3 G380R
  FGFR3 G382D mutant dimer = complex of 2 FGFR3 G382D
  FGFR3 K650E mutant dimer = complex of 2 FGFR3 K650E
  FGFR3 795fs*139STOP mutant dimer = complex of 2 FGFR3 805fs*141
  Overexpressed FGFR3 mutant dimer = complex of 2 FGFR3
References, PMID: 11157491, 19381019, 10568829, 11290605, 9865713, 11429702, 9207791
Followed by: step 2

Step 2: Autocatalytic phosphorylation of FGFR3 t(4;14) translocation mutants
FGFR3 (4;14) translocation mutant dimers [plasma membrane] + 12 ATP [cytosol] => 12 ADP [cytosol] + Activated FGFR3 t(4;14) translocation mutants [plasma membrane]
Catalyst: FGFR3 (4;14) translocation mutant dimers [plasma membrane], protein tyrosine kinase activity (EC 2.7.10.2)
Overexpression of WT FGFR3 is weakly transforming when expressed in a mouse haematopoietic model, while expression of translocated FGFR3 carrying activating point mutations in the coding sequence is strongly transforming in both NIH 3T3 cells and the haematopoietic mouse model (Chesi, 2001; Ronchetti, 2001; Li, 2001). Activating mutations in FGFR3 are mutually exclusive with activating Ras mutations, and focus formation in NIH 3T3 cells is inhibited by cotransfection with dominant negative forms of ras or raf, suggesting that activation of the MAPK pathway is the primary oncogenic event in translocated myeloma lines (Chesi, 2001). Inhibition of FGFR3 in multiple myeloma lines and tumors has been shown to inhibit proliferation (Grand, 2004; Qing, 2009; Trudel, 2009; Krejci, 2010)
Where:
  Activated FGFR3 t(4;14) translocation mutants = any of Activated FGFR3 R248C mutant dimer, Activated FGFR3 Y373C mutant dimer, Activated FGFR3 G380R mutant, Activated FGFR3 G382D mutant, Activated FGFR3 K650E mutant, Activated FGFR3 795fs*139STOP mutant, Activated overexpressed FGFR3
  Activated FGFR3 R248C mutant dimer = complex of 2 p-6Y-FGFR3 R248C
  p-6Y-FGFR3 R248C: with O4'-phospho-L-tyrosine at 577, O4'-phospho-L-tyrosine at 647, O4'-phospho-L-tyrosine at 648, O4'-phospho-L-tyrosine at 724, O4'-phospho-L-tyrosine at 760, O4'-phospho-L-tyrosine at 770
  Activated FGFR3 Y373C mutant dimer = complex of 2 p-6Y-FGFR3 Y373C
  p-6Y-FGFR3 Y373C: with O4'-phospho-L-tyrosine at 577, O4'-phospho-L-tyrosine at 647, O4'-phospho-L-tyrosine at 648, O4'-phospho-L-tyrosine at 724, O4'-phospho-L-tyrosine at 760, O4'-phospho-L-tyrosine at 770
  Activated FGFR3 G380R mutant = complex of 2 p-6Y-FGFR3 G380R
  p-6Y-FGFR3 G380R: with 6 x O4'-phospho-L-tyrosine
  Activated FGFR3 G382D mutant = complex of 2 p-6Y-FGFR3 G382D
  p-6Y-FGFR3 G382D: with 6 x O4'-phospho-L-tyrosine
  Activated FGFR3 K650E mutant = complex of 2 p-6Y-FGFR3 K650E
  p-6Y-FGFR3 K650E: with 6 x O4'-phospho-L-tyrosine
  Activated FGFR3 795fs*139STOP mutant = complex of 2 p-FGFR3 805fs*141
  p-FGFR3 805fs*141: with 6 x O4'-phospho-L-tyrosine, Replacement of residues 806 to 806 by TRATGPQQCEGSLAAHPAAGAQPLPGMRLSADGETATQSFGLCVCVCVCVCVCTSACACVRAHLASRCRGTLGVPAAVQRSPDWCCSTEGPLGWGDPVQNVSGPTRWDPRGAGSWARHGSGLCLCTTGHHRVGLGPSHTQS
  Activated overexpressed FGFR3 = complex of 2 pY-FGFR3
  pY-FGFR3: with O4'-phospho-L-tyrosine
References, PMID: 11157491, 15029211, 19381019, 20439987, 11290605, 16467200, 11429702

Participating genes (1): FGFR3